A glycan

Properties:
- Mass: 648.6 (Cer)
- Composition: (Gal)4 (Cer)1

Name of this glycan: III4Gala-nGa3-Cer
KEGG glycan G03056
Also called: (Gal)4 (Cer)1

Cross-references:
- CCSD
- GlyTouCan: G53795EM
- JCGGDB: JCGG-STR027442
- LipidBank: GSG2054
